Organism: Saccharomyces cerevisiae S288C
Source: YHTP2008, clusters from affinity purification and mass spectrometry

Subunits:
- NET1
- SIR2
- SIR4

Related known complex: RENT complex; chromatin silencing complex; nuclear telemere cap complex

Complex: High-throughput cluster 150